meromycolic acid 3-oxoacyl-(acyl carrier protein) synthase I
EC 2.3.1.293
Class: Transferases > Acyltransferases > Transferring groups other than aminoacyl groups
Systematic name: ultra-long-chain mono-unsaturated fattyl acyl-[acyl-carrier protein]:malonyl-[acyl-carrier protein] C-acyltransferase (decarboxylating)
Also called: kasA (gene name); beta-ketoacyl-acyl carrier protein synthase KasA

Reaction
  an ultra-long-chain mono-unsaturated acyl-[acyl-carrier protein] + a malonyl-[acyl-carrier protein] = an ultra-long-chain mono-unsaturated 3-oxo-fatty acyl-[acyl-carrier protein] + CO2 + a holo-[acyl-carrier protein]

Reactions in KEGG
  Long-chain acyl-[acyl-carrier protein] + Malonyl-[acyl-carrier protein] <=> Long-chain 3-oxoacyl-[acyl-carrier protein] + CO2 + Acyl-carrier protein (R13258)
  Very-long-chain acyl-[acyl-carrier protein] + Malonyl-[acyl-carrier protein] <=> Very-long-chain 3-oxoacyl-[acyl-carrier protein] + CO2 + Acyl-carrier protein (R13262)
  Ultra-long-chain mono-unsaturated acyl-[acyl-carrier protein] + Malonyl-[acyl-carrier protein] <=> Ultra-long-chain mono-unsaturated 3-oxo-fatty acyl-[acyl-carrier protein] + CO2 + Acyl-carrier protein (R13266)

Substrates
  ultra-long-chain mono-unsaturated acyl-[acyl-carrier protein]; malonyl-[acyl-carrier protein]

Products
  ultra-long-chain mono-unsaturated 3-oxo-fatty acyl-[acyl-carrier protein]; CO2; holo-[acyl-carrier protein]

Pathways
  Mycolic acid biosynthesis (map00074)
  Metabolic pathways (map01100)
  Biosynthesis of secondary metabolites (map01110)

Comment
  The enzyme is part of the fatty acid synthase (FAS) II system of mycobacteria, which extends modified products of the FAS I system, eventually forming meromycolic acids that are incorporated into mycolic acids. Meromycolic acids consist of a long chain, typically 50-60 carbons, which is functionalized by different groups.Two 3-oxoacyl-(acyl carrier protein) synthases function within the FAS II system, encoded by the kasA and kasB genes. The two enzymes share some sequence identity but function independently on separate sets of substrates. KasA differs from KasB [EC 2.3.1.294, meromycolic acid 3-oxoacyl-(acyl carrier protein) synthase II], by preferring shorter (C-22 to C-36) and more saturated (only one double bond) substrates.

Orthologs
  meromycolic acid 3-oxoacyl-[acyl-carrier protein] synthase I (kasA, K11609)

History
  EC 2.3.1.293 created 2019

References
  Schaeffer ML et al. Purification and biochemical characterization of the Mycobacterium tuberculosis beta-ketoacyl-acyl carrier protein synthases KasA and KasB. J Biol Chem 276:47029-37 (2001) PMID:11600501
  Bhatt A et al. Conditional depletion of KasA, a key enzyme of mycolic acid biosynthesis, leads to mycobacterial cell lysis. J Bacteriol 187:7596-606 (2005) PMID:16267284
  Luckner SR et al. Crystal structures of Mycobacterium tuberculosis KasA show mode of action within cell wall biosynthesis and its inhibition by thiolactomycin. Structure 17:1004-13 (2009) PMID:19604480
